Riboflavin biosynthesis in Zea mays (Maize)

Class: Cofactor biosynthesis

Sub-pathway: 5-amino-6-(D-ribitylamino)uracil from GTP
Step 2 of 4: Riboflavin biosynthesis protein PYRD, chloroplastic, gene PYRD, UniProt B6TRH4, EC 3.5.4.26
  2,5-diamino-6-hydroxy-4-(5-phosphoribosylamino)-pyrimidine + H2O + H(+) = 5-amino-6-(5-phospho-D-ribosylamino)uracil + NH4(+) [RHEA:21868]
  Cofactors: Zn(2+)
  Location: Plastid, chloroplast
Step 3 of 4: Riboflavin biosynthesis protein PYRR, chloroplastic, gene PYRR, UniProt K7WIZ6, EC 1.1.1.193, 3.2.2.-
  5-amino-6-(5-phospho-D-ribitylamino)uracil + NADP(+) = 5-amino-6-(5-phospho-D-ribosylamino)uracil + NADPH + H(+) [RHEA:17845] PMID:23150645
  2,5-diamino-6-hydroxy-4-(5-phosphoribosylamino)-pyrimidine + H2O = 2,5,6-triamino-4-hydroxypyrimidine + D-ribose 5-phosphate [RHEA:23436] PMID:25431972
  5-amino-6-(5-phospho-D-ribosylamino)uracil + H2O = 5,6-diaminouracil + D-ribose 5-phosphate [RHEA:55020] PMID:25431972
  Location: Plastid, chloroplast
  Function: Pyrimidine reductase involved in the riboflavin biosynthesis pathway. Also has a non-functional N-terminal deaminase domain that lacks the catalytically essential zinc-binding residues. 39% activity when NADH replaces NADPH. No evidence for a phosphatase activity conferred by the N-terminal domain.
  Function: Catalyzes the hydrolysis of the N-glycosidic bond in the first two intermediates of riboflavin biosynthesis, which are highly reactive metabolites, yielding relatively innocuous products. Thus, can divert a surplus of harmful intermediates into relatively harmless products and pre-empt the damage these intermediates would otherwise do. Has no activity against GTP, nucleoside monophosphates or ADP-ribose.
